Reynolds syndrome
KEGG disease H01133
Category: Immune system disease

Reynolds syndrome is a rare disease associating primary biliary cirrhosis (PBC) and systemic scleroderma (SSc). It is typically classified as an autoimmune disorder since there are specific autoantibodies associated with both facets of the disease (antimitochondrial antibodies for PBC and anticentromere/antitopoisomerase for SSc), and suggestive microscopical abnormalities in the skin and liver. A mutation in the Lamin B receptor gene has been discovered in the white blood cells, suggesting that nuclear signalling defects could be a cause in Reynolds syndrome.

Genes
* LBR (lamin B receptor)

Pathways
* Cytoskeleton in muscle cells (hsa04820)
* Steroid biosynthesis (hsa00100)

Networks
* Cytoskeleton in muscle cells (nt06539)

Classification
* Human diseases in ICD-11 classification > 04 Diseases of the immune system > Nonorgan specific systemic autoimmune disorders > 4A43  Overlap or undifferentiated nonorgan specific systemic autoimmune disease
* Pathway-based classification of diseases > Cellular processes > nt06539  Cytoskeleton in muscle cells

Cross-references
* ICD-11: 4A43.Y
* OMIM: 613471

References
* Cabane J. Is Reynolds syndrome a genetic laminopathy? Gastroenterol Clin Biol 34:509-10 (2010) doi:10.1016/j.gcb.2010.07.008
* Gaudy-Marqueste C et al. LBR mutation and nuclear envelope defects in a patient affected with Reynolds syndrome. J Med Genet 47:361-70 (2010) doi:10.1136/jmg.2009.071696
